Rhodamine 123
Mus musculus, Comparative Toxicogenomics Database, MeSH D020112

Effects on cell and tissue processes:
- [Verapamil results in decreased ABC-type xenobiotic transporter activity] which results in decreased export of Rhodamine 123, in Endothelial Cells, Cell Line, Transformed (PMID 39672038)
- [Verapamil results in decreased export from cell] which results in decreased export of Rhodamine 123, in Endothelial Cells, Cell Line, Transformed (PMID 39672038)
